comQ to yuxO operon
Bacillus subtilis 168, SubtiWiki

Genes in order:
1. comQ (BSU_31710): prenyltransferase
2. comX (BSU_31700): competence pheromone precursor
3. comP (BSU_31690): two-component sensor kinase
4. comA (BSU_31680): two-component system response regulator
5. yuxO (BSU_31670): unknown

Sigma factor: sigA
